Data on one enzyme class from the literature (BRENDA) (part 2 of 5)
Reaction: a short-chain acyl-CoA + electron-transfer flavoprotein = a short-chain trans-2,3-dehydroacyl-CoA + reduced electron-transfer flavoprotein

Substrates and products (continued):
- crotonyl-CoA + O2 + 2 NADH + 2 H+ -> butanoyl-CoA + H2O2 + 2 NAD+ (the crotonyl-CoA reduction mediated by the Clostridium difficile enzyme appears to be decoupled from ferredoxin reduction in the presence of air. Here, molecular oxygen apparently serves as an electron acceptor and hydrogen peroxide is formed as a second product); Clostridioides difficile, Clostridioides difficile DSM 1296 [Aboulnaga 2013]
- crotonyl-CoA + reduced acceptor -> butyryl-CoA + oxidized acceptor; Homo sapiens [Goetzman 2006]
- crotonyl-CoA + reduced ferredoxin -> butanoyl-CoA + oxidized ferredoxin; Clostridioides difficile, Clostridioides difficile DSM 1296, Acidaminococcus fermentans, Acidaminococcus fermentans ATCC 25085 [Aboulnaga 2013, Chowdhury 2014]
- cyclobutanecarboxyl-CoA + phenazine ethosulfate + dichloroindophenol -> cyclo-2-butenecarboxyl-CoA + reduced acceptor; Megasphaera elsdenii [Engel 1981]
- cyclobutanecarboxyl-CoA + phenazine ethosulfate + dichloroindophenol -> cyclo-2-butenecarboxyl-CoA + reduced acceptor (1.0% of activity with butyryl-CoA); Megasphaera elsdenii [Williamson 1984]
- cycloheptanecarboxyl-CoA + phenazine ethosulfate + dichloroindophenol -> cyclo-2-heptenecarboxyl-CoA + reduced acceptor (3.2% of activity with butyryl-CoA); Megasphaera elsdenii [Williamson 1984]
- cyclohexanecarboxyl-CoA + phenazine ethosulfate + dichloroindophenol -> cyclo-2-hexenecarboxyl-CoA + reduced acceptor (6.7% of activity with butyryl-CoA); Megasphaera elsdenii [Williamson 1984]
- cyclopentanecarboxyl-CoA + phenazine ethosulfate + dichloroindophenol -> cyclo-2-pentenecarboxyl-CoA + reduced acceptor; Megasphaera elsdenii [Engel 1981]
- cyclopentanecarboxyl-CoA + phenazine ethosulfate + dichloroindophenol -> cyclo-2-pentenecarboxyl-CoA + reduced acceptor (2.1% of activity with butyryl-CoA); Megasphaera elsdenii [Williamson 1984]
- ethyl vinyl ketone + reduced methylviologen -> ? + oxidized methylviologen; Clostridium kluyveri [Sedlmeier 1985]
- heptanoyl-CoA + electron acceptor -> 2-heptenoyl-CoA + reduced acceptor; Bos taurus [Shaw 1985]
- heptanoyl-CoA + electron acceptor -> 2-heptenoyl-CoA + reduced acceptor (low activity); Pseudomonas putida, Pseudomonas putida KT 2240 [McMahon 2005]
- hexanoyl-CoA + acceptor <=> 2-hexenoyl-CoA + reduced acceptor; Homo sapiens [Nguyen 2002]
- hexanoyl-CoA + electron acceptor -> 2-hexenoyl-CoA + reduced acceptor; Pseudomonas putida, Pseudomonas putida KT 2240, Aspergillus nidulans [McMahon 2005, Maggio-Hall 2008]
- hexanoyl-CoA + electron transfer flavoprotein -> 2-hexenoyl-CoA + reduced acceptor; Homo sapiens, Rattus norvegicus [Finocchiaro 1987, Furuta 1981, Saenger 2005b]
- hexanoyl-CoA + FAD -> hex-2-enoyl-CoA + FADH2; Homo sapiens [Shirao 2010]
- hexanoyl-CoA + phenazine methosulfate + dichloroindophenol -> 2-hexenoyl-CoA + reduced acceptor; Homo sapiens, Bos taurus, Rattus norvegicus [Finocchiaro 1987, Shaw 1985, Ikeda 1985c, Davidson 1982]
- hexanoyl-CoA + phenazine methosulfate + dichloroindophenol -> 2-hexenoyl-CoA + reduced acceptor (13% of butyryl-CoA activity); Rattus norvegicus [Ikeda 1983]
- hexanoyl-CoA + phenazine methosulfate + dichloroindophenol -> 2-hexenoyl-CoA + reduced acceptor (4.2% of activity with butyryl-coA); Megasphaera elsdenii [Williamson 1984]
- hexanoyl-CoA + phenazine methosulfate + dichloroindophenol -> 2-hexenoyl-CoA + reduced acceptor (40% of activity with butyryl-CoA); Bos taurus [Green 1954]
- hexanoyl-CoA + phenazine methosulfate + dichloroindophenol -> 2-hexenoyl-CoA + reduced acceptor (52% of activity with butyryl-CoA); Bos taurus [Dommes 1984]
- hexanoyl-CoA + phenazine methosulfate + dichloroindophenol -> 2-hexenoyl-CoA + reduced acceptor (acceptor Meldola's Blue and iodonitrotetrazolium chloride); Megasphaera elsdenii [Williamson 1984]
- N-acetyl-S-acryloyl-cysteamine + reduced methylviologen -> ? + oxidized methylviologen; Clostridium kluyveri [Sedlmeier 1985]
- octanoyl-CoA + electron acceptor -> 2-octenoyl-CoA + reduced acceptor (low activity); Pseudomonas putida, Pseudomonas putida KT 2240 [McMahon 2005]
- octanoyl-CoA + electron transfer flavoprotein -> octenoyl-CoA + reduced acceptor; Homo sapiens [Saenger 2005b]
- octanoyl-CoA + electron transfer protein -> 2-octenoyl-CoA + reduced acceptor; Rattus norvegicus [Battaile 1996]
- octanoyl-CoA + Meldola's Blue + iodonitrotetrazolium chloride -> 2-octenoyl-CoA + reduced acceptor; Bos taurus [Shaw 1985]
- octanoyl-CoA + Meldola's Blue + iodonitrotetrazolium chloride -> 2-octenoyl-CoA + reduced acceptor (14.4% of activity with butyryl-CoA); Bos taurus [Dommes 1984]
- pentanoyl-CoA + 2,6-dichlorophenolindophenol + phenazine ethosulfate -> 2-pentenoyl-CoA + reduced acceptor; Bos taurus [Shaw 1985, Shaw 1984, Green 1954]
- pentanoyl-CoA + electron transfer flavoprotein -> 2-pentenoyl-CoA + reduced acceptor; Homo sapiens [Finocchiaro 1987]
- pentanoyl-CoA + FAD -> pent-2-enoyl-CoA + FADH2; Homo sapiens [Shirao 2010]
- pentanoyl-CoA + phenazine methosulfate -> 2-pentenoyl-CoA + reduced acceptor; Rattus norvegicus [Ikeda 1985b, Ikeda 1985c]
- pentanoyl-CoA + phenazine methosulfate -> 2-pentenoyl-CoA + reduced acceptor (45% of activity with butyryl-CoA, 2,6-dichlorophenolindophenol as final electron acceptor); Megasphaera elsdenii [Williamson 1984]
- pentanoyl-CoA + phenazine methosulfate -> 2-pentenoyl-CoA + reduced acceptor (pentanoyl-CoA i.e. valeryl-CoA); Homo sapiens, Rattus norvegicus, Megasphaera elsdenii [Finocchiaro 1987, Ikeda 1983, Williamson 1984]
- pentenoyl-CoA + oxidized electron transfer flavoprotein -> valeryl-CoA + reduced electron transfer flavoprotein; Homo sapiens [Saenger 2005b]
- propionyl-CoA + 2,6-dichlorophenolindophenol -> 2-propenoyl-CoA + reduced acceptor; Bos taurus [Shaw 1985]
- propionyl-CoA + 2,6-dichlorophenolindophenol -> 2-propenoyl-CoA + reduced acceptor (20% of activity with butyryl-CoA); Clostridium acetobutylicum, Clostridium acetobutylicum P262 [Diez-Gonzalez 1997]
- propionyl-CoA + 2,6-dichlorophenolindophenol -> 2-propenoyl-CoA + reduced acceptor (30% of activity with butyryl-CoA); Bos taurus [Green 1954]
- propionyl-CoA + electron transfer flavoprotein -> 2-propenoyl-CoA + reduced acceptor; Homo sapiens [Finocchiaro 1987]
- propionyl-CoA + phenazine methosulfate -> 2-propenoyl-CoA + reduced acceptor; Homo sapiens [Finocchiaro 1987]
- reduced ferredoxin + NAD+ + H+ -> oxidized ferredoxin + NADH; Clostridioides difficile, Clostridioides difficile DSM 1296 [Aboulnaga 2013]
- S-butyrylpantetheine + phenazine ethosulfate + dichloroindophenol -> S-but-2-eneoylpantetheine + reduced acceptor (51.0% of activity with butyryl-CoA); Megasphaera elsdenii [Williamson 1984]
- valeryl-CoA + electron acceptor -> 2-pentenoyl-CoA + reduced acceptor; Pseudomonas putida [McMahon 2005]

Cofactors:
- cofactors binding structure analysis, overview; Acidaminococcus fermentans [Chowdhury 2014]
- flavoprotein, electron-transferring flavoprotein as redox partner; Megasphaera elsdenii [Sato 2003]
- FAD; Butyrivibrio fibrisolvens, Homo sapiens, Clostridium kluyveri [Asanuma 2005, Saenger 2005a, Saenger 2005b, Goetzman 2006, Li 2008, Jethva 2008, Shirao 2010, Schmidt 2011]
- FAD (1 mol per mol of subunit); Homo sapiens, Rattus norvegicus, Megasphaera elsdenii, Sus scrofa [Finocchiaro 1987, Ikeda 1985c, Engel 1981, Engel 1971a, Beinert 1963]
- FAD (EtfAf contains one FAD (alpha-FAD) in subunit alpha and a second FAD (beta-FAD) in subunit beta. The completely occupied, non-covalently bound alpha-FAD is present in a stretched conformation similar to that found in other Etf family members); Acidaminococcus fermentans [Chowdhury 2014]
- FAD (FAD can be removed by dialysis at pH 6 against 100 mM potassium phosphate buffer containing 2 M KBr); Megasphaera elsdenii [Engel 1971a]
- FAD (about 5 or 6 FAD molecules per enzyme molecule); Bos taurus [Mahler 1954]
- FAD (enzyme-bound, flavin D); Sus scrofa [Mahler 1954]
- FAD (in the absence of ferredoxin, a remarkable stimulation of crotonyl-CoA reduction by FAD is observed); Clostridioides difficile [Aboulnaga 2013]
- FAD (one per subunit); Pseudomonas putida [McMahon 2005]
- FAD (tightly bound); Megasphaera elsdenii [Engel 1981]
- Ferredoxin; Acidaminococcus fermentans [Chowdhury 2014]
- Ferredoxin (butyryl-CoA dehydrogenase from Clostridium difficile belongs to the subfamily of bifurcating enzymes capable of coupling the exergonic reduction of crotonyl-CoA by NADH with the endergonic reduction of ferredoxin by NADH); Clostridioides difficile [Aboulnaga 2013]
- ferricytochrome c; Sus scrofa [Mahler 1954]
- FMN (about 1.5 per mol of dimer); Clostridium kluyveri [Sedlmeier 1985]
- NAD+ (enzyme is a a bifurcating butyryl-CoA dehydrogenase which catalyzes the NADH-dependent reduction of ferredoxin coupled to the reduction of crotonyl-CoA also by NADH); Clostridioides difficile [Aboulnaga 2013]
- NADH; Clostridioides difficile, Acidaminococcus fermentans [Aboulnaga 2013, Chowdhury 2014]
- riboflavin (enzyme-bound); Sus scrofa [Mahler 1954]

Metals and ions:
- copper (2 mol copper /mol FAD, cupric ion can be removed by dialysis against cyanide, copper is not involved in redox reaction); Bos taurus [Mahler 1954]
- Cu2+ (10-12 copper ions per enzyme molecule, enzyme-bound copper. The Cu2+ does not play a role in the primary reduction of the flavin-bound enzyme); Sus scrofa [Mahler 1954]
- Iron (less than 0.2 g-atom per mol protein); Clostridium kluyveri [Sedlmeier 1985]

Activators (+):
- level of operon-mRNA not affected by acetate concentration in the medium; Butyrivibrio fibrisolvens [Asanuma 2005]
- CN- (activates the enzyme in reaction with ferricytochrome c or ferricyanide as electron acceptors, but not with flavin D or FAd); Sus scrofa [Mahler 1954]

Inhibitors (-):
- CoA persulfide could serve as a regulatory ligand, enzyme would be activated when a threshold quantity of substrate is present that displaces enzyme bound CoA persulfide; Megasphaera elsdenii [Williamson 1982b]
- no inhibition by CN-; Sus scrofa [Mahler 1954]
- not inactivated by N-ethylmaleimide and iodoacetic acid; Rattus norvegicus [Okamura-Ikeda 1985]
- (methylenecyclopropyl)acetyl-CoA; Rattus norvegicus [Kean 1976]
- (methylenecyclopropyl)acetyl-CoA (0.0025 mM, 50% inhibition after 2.2 min, preincubation with 1 molar substrate/enzyme equivalent of butyryl-CoA increases half-life to 38 min); Rattus norvegicus [Ikeda 1990]
- (methylenecyclopropyl)acetyl-CoA (0.01 mM, 81% inhibition, 0.001 mM, 49% inhibition); Homo sapiens [Finocchiaro 1987]
- (methylenecyclopropyl)acetyl-CoA (0.0129 mM and 0.0172 mM, strong inhibition of enzyme activity in enzyme mixture); Oryctolagus cuniculus [Kean 1976]
- 2-butenoyl-CoA (competitive product inhibition); Rattus norvegicus, Sus scrofa [Ikeda 1985c, Beinert 1963]
- 3-Chloro-3-butenoylpantetheine; Megasphaera elsdenii [Fendrich 1982]
- 3-Pentenoylpantetheine (0.31 mM, complete loss of activity after 40 s); Megasphaera elsdenii [Fendrich 1982]
- 3-Pentenoylpantetheine (0.62 mM, rapid irreversible inactivation); Megasphaera elsdenii [Gomes 1981]
- 4-chloromercuribenzoate (0.1 mM, 40% inhibition); Bos taurus [Mahler 1954]
- 4-chloromercuribenzoate (inhibition is reversible by glutathione); Sus scrofa [Mahler 1954]
- acetoacetyl-CoA; Megasphaera elsdenii, Bos taurus, Rattus norvegicus [Fink 1986, Davidson 1982, Battaile 2002]
- acetoacetyl-CoA (0.5 mM, 60% inhibition, apo-enzyme reconstituted with FAD); Megasphaera elsdenii [Van Berkel 1988]
- additional information; Megasphaera elsdenii [Williamson 1983]
- AgNO3 (0.1 mM, complete inhibition); Rattus norvegicus [Okamura-Ikeda 1985]
- CoA-persulfide (90% inhibition after incubation with artificially high concentrations of the ligand CoA-persulfide); Bos taurus [Shaw 1987]
- CuCl2 (0.1 mM, complete inhibition); Rattus norvegicus [Okamura-Ikeda 1985]
- diethyl dicarbonate (1 mM, 83% residual activity); Clostridium kluyveri [Sedlmeier 1985]
- Hg2+; Sus scrofa [Mahler 1954]
- HgCl2 (0.1 mM, complete inhibition); Rattus norvegicus [Okamura-Ikeda 1985]
- iodoacetamide (1 mM, 38% residual activity); Clostridium kluyveri [Sedlmeier 1985]
- iodoacetamide (2 mM, 63% inhibition); Homo sapiens [Finocchiaro 1987]
- isovaleryl-CoA dehydrogenase E254G (inhibits wild-type SCAD); Homo sapiens [Goetzman 2006]
- light (loss of 95% activity after anaerobic or aerobic photolysis); Megasphaera elsdenii [Waters 1985]
- Methylmercury chloride (1 mM, 82% inhibition); Rattus norvegicus [Okamura-Ikeda 1985]
- Methylmercury iodide (0.1 mM, 58% inhibition); Rattus norvegicus [Okamura-Ikeda 1985]
- N-ethylmaleimide; Rattus norvegicus [Okamura-Ikeda 1985]
- N-ethylmaleimide (2 mM, 41% inhibition, 0.2 mM, 23% inhibition); Homo sapiens [Finocchiaro 1987]
- p-hydroxymercuribenzoate (0.1 mM, 97% inhibition, 4 min half-time at 0.067 mM, enzyme is protected from inactivation by the prior addition of butyryl-CoA); Rattus norvegicus [Okamura-Ikeda 1985]
- palmitoyl-CoA; Rattus norvegicus [Ikeda 1985c]
- propionyl-CoA; Bos taurus [Shaw 1985]

Ki:
- 0.00012 mM for acetoacetyl-CoA (apo-enzyme reconstituted with FAD); Megasphaera elsdenii [Van Berkel 1988]
- 0.00036 mM for 2-butenoyl-CoA; Sus scrofa [Beinert 1963]
- 0.01 mM for acetoacetyl-CoA; Bos taurus [Davidson 1982]
- 0.0102 mM for 2-butenoyl-CoA; Rattus norvegicus [Ikeda 1985c]

KM:
- the tight non-dissociating bifurcating Etf-Bcd complex of Closstridium difficile exhibits normal Michaelis-Menten kinetics for NADH; Acidaminococcus fermentans [Chowdhury 2014]
- 0.0003 mM for butanoyl-CoA (32°C, pH 7.0); Homo sapiens [Nguyen 2002]
- 0.00045 mM for butanoyl-CoA (32°C, pH 7.0, R147W mutant); Homo sapiens [Nguyen 2002]
- 0.0006 mM for butyryl-CoA; Rattus norvegicus [Dakoji 1997]
- 0.0006 mM for butyryl-CoA (wild-type enzyme); Rattus norvegicus [Battaile 1996]
- 0.00075 mM for butanoyl-CoA (32°C, pH 7.0, G185S mutant); Homo sapiens [Nguyen 2002]
- 0.00083 mM for acrylyl-CoA (22°C, pH 6.4); Clostridium kluyveri [Sedlmeier 1985]
- 0.0011 mM for octanoyl-CoA (E368G/G247E double mutant enzyme); Rattus norvegicus [Battaile 1996]
- 0.0015 mM for butyryl-CoA (E368D mutant enzyme); Rattus norvegicus [Battaile 1996]
- 0.0017 mM for hexanoyl-CoA (E368G/G247E double mutant enzyme); Rattus norvegicus [Battaile 1996]
- 0.002 mM for butyryl-CoA; Rattus norvegicus [Dakoji 1997]
- 0.002 mM for butyryl-CoA (E368G/G247E double mutant enzyme); Rattus norvegicus [Battaile 1996]
- 0.002 mM for reduced ferredoxin (pH 7.5, 37°C); Clostridioides difficile [Aboulnaga 2013]
- 0.0024 mM for butyryl-CoA (partially purified enzyme, enzyme mixture); Oryctolagus cuniculus [Kean 1976]
- 0.0025 mM for crotonyl-CoA (pH 7.5, 37°C); Clostridioides difficile [Aboulnaga 2013]
- 0.0025 mM for crotonyl-CoA (pH 7.5, temperature not specified in the publication); Clostridioides difficile [Aboulnaga 2013]
- 0.0027 mM for butyryl-CoA; Bos taurus [Shaw 1985]
- 0.003 mM for butyryl-CoA; Bos taurus [Davidson 1982]
- 0.0038 mM for hexanoyl-CoA (wild-type enzyme); Rattus norvegicus [Battaile 1996]
- 0.004 mM for hexanoyl-CoA (32°C, pH 7.0); Homo sapiens [Nguyen 2002]
- 0.0041 mM for electron transfer flavoprotein; Homo sapiens [Finocchiaro 1987]
- 0.005 mM for butyryl-CoA (recombinant enzyme); Megasphaera elsdenii [DuPlessis 1998]
- 0.005 mM for hexanoyl-CoA (E368D mutant enzyme); Rattus norvegicus [Battaile 1996]
- 0.005 mM for octanoyl-CoA (E368D mutant enzyme); Rattus norvegicus [Battaile 1996]
- 0.006 mM for butyryl-CoA; Clostridium acetobutylicum [Diez-Gonzalez 1997]
- 0.008 mM for (E)-2-butenoyl-CoA (22°C, pH 6.4); Clostridium kluyveri [Sedlmeier 1985]
- 0.0081 mM for octanoyl-CoA (wild-type enzyme); Rattus norvegicus [Battaile 1996]
- 0.009 mM for butyryl-CoA; Bos taurus [Dommes 1984]
- 0.01 mM for butanoyl-CoA (pH 7.5, 37°C); Clostridioides difficile [Aboulnaga 2013]
- 0.01 mM for butyryl-CoA (pH 7.5, temperature not specified in the publication); Clostridioides difficile [Aboulnaga 2013]
- 0.0107 mM for butyryl-CoA; Rattus norvegicus [Ikeda 1985c]
- 0.0112 mM for butyryl-CoA; Rattus norvegicus [Suzuki 1989]
- 0.012 mM for hexanoyl-CoA; Bos taurus [Davidson 1982]
- 0.0129 mM for butyryl-CoA; Homo sapiens [Finocchiaro 1987]
- 0.014 mM for butyryl-CoA; Bos taurus [Green 1954]
- 0.014 mM for butyryl-CoA (native enzyme); Megasphaera elsdenii [DuPlessis 1998]
- 0.015 mM for butyryl-CoA; Megasphaera elsdenii [Williamson 1984]
- 0.016 mM for pentanoyl-CoA; Megasphaera elsdenii [Williamson 1984]
- 0.017 mM for butyryl-CoA (electron transfer protein as acceptor); Sus scrofa [Beinert 1963]
- 0.019 mM for 2-methylbutanoyl-CoA (32°C, pH 7.0); Homo sapiens [Nguyen 2002]
- 0.02 mM for butyryl-CoA (phenazine methyl sulfate as acceptor); Sus scrofa [Beinert 1963]
- 0.02 mM for hexanoyl-CoA; Bos taurus [Dommes 1984]
- 0.02547 mM for heptanoyl-CoA; Pseudomonas putida [McMahon 2005]
- 0.032 mM for octanoyl-CoA; Bos taurus [Dommes 1984]
- 0.0329 mM for pentanoyl-CoA; Rattus norvegicus [Ikeda 1985c]
- 0.0333 mM for pentanoyl-CoA; Homo sapiens [Finocchiaro 1987]
- 0.0339 mM for hexanoyl-CoA; Homo sapiens [Finocchiaro 1987]
- 0.034 mM for hexanoyl-CoA; Rattus norvegicus [Suzuki 1989]
- 0.035 mM for N-acetyl-S-acryloyl-cysteamine (22°C, pH 6.4); Clostridium kluyveri [Sedlmeier 1985]
- 0.04231 mM for octanoyl-CoA; Pseudomonas putida [McMahon 2005]
- 0.053 mM for hexanoyl-CoA; Megasphaera elsdenii [Williamson 1984]
- 0.055 mM for butyryl-CoA (wild-type); Homo sapiens [Saenger 2005a]
- 0.065 mM for butyryl-CoA (R147W mutant); Homo sapiens [Saenger 2005a]
- 0.082 mM for cyclohexanecarboxyl-CoA; Megasphaera elsdenii [Williamson 1984]
- 0.083 mM for ferricytochrome c; Bos taurus [Green 1954]
- 0.09303 mM for hexanoyl-CoA; Pseudomonas putida [McMahon 2005]
- 0.095 mM for cyclopentanecarboxyl-CoA; Megasphaera elsdenii [Williamson 1984]
- 0.097 mM for 4-methylpentanoyl-CoA; Megasphaera elsdenii [Williamson 1984]
- 0.119 mM for cyclobutanecarboxyl-CoA; Megasphaera elsdenii [Williamson 1984]
- 0.1238 mM for valeryl-CoA; Pseudomonas putida [McMahon 2005]
- 0.124 mM for butyryl-CoA (G185S mutant); Homo sapiens [Saenger 2005a]
- 0.1253 mM for butyryl-CoA; Pseudomonas putida [McMahon 2005]
- 0.13-0.15 mM for propionyl-CoA; Bos taurus, Megasphaera elsdenii [Shaw 1985, Williamson 1984]
- 0.145 mM for NADH (pH 7.5, 37°C); Clostridioides difficile [Aboulnaga 2013]
- 0.145 mM for NADH (pH and temperature not specified in the publication); Acidaminococcus fermentans [Chowdhury 2014]
- 0.161 mM for 2-methylpropionyl-CoA; Megasphaera elsdenii [Williamson 1984]
- 0.179 mM for phenazine methosulfate; Homo sapiens [Finocchiaro 1987]
- 0.198 mM for cycloheptanecarboxyl-CoA; Megasphaera elsdenii [Williamson 1984]
- 0.213 mM for S-2-methylbutyryl-CoA; Megasphaera elsdenii [Williamson 1984]
- 0.27 mM for phenazine methosulfate; Rattus norvegicus [Ikeda 1983]
- 0.285 mM for hexanoyl-CoA; Rattus norvegicus [Ikeda 1985c]
- 0.33 mM for 2,6-dichlorophenolindophenol; Bos taurus [Green 1954]
- 0.59 mM for phenazine ethosulfate (phenazine ethosulfate as intermediate electron carrier); Megasphaera elsdenii [Williamson 1984]
- 0.77 mM for ethyl vinyl ketone (22°C, pH 6.4); Clostridium kluyveri [Sedlmeier 1985]
- 0.8 mM for phenazine methosulfate; Megasphaera elsdenii [Williamson 1984]
- 0.83 mM for phenazine methosulfate (phenazine methosulfate as intermediate electron carrier); Megasphaera elsdenii [Williamson 1984]
- 5.6 mM for acrolein (22°C, pH 6.4); Clostridium kluyveri [Sedlmeier 1985]

kcat:
- 0.00183 s-1 for octanoyl-CoA; Pseudomonas putida [McMahon 2005]
- 0.00567 s-1 for heptanoyl-CoA; Pseudomonas putida [McMahon 2005]
- 0.03 s-1 for propionyl-CoA; Bos taurus [Shaw 1985]
- 0.0333 s-1 for propionyl-CoA; Megasphaera elsdenii [Fendrich 1982]
- 0.1 s-1 for octanoyl-CoA; Bos taurus [Shaw 1985]
- 0.25 s-1 for heptanoyl-CoA; Bos taurus [Shaw 1985]
- 0.293 s-1 for butyryl-CoA (at pH 5.5); Pseudomonas putida [McMahon 2005]
- 0.2992 s-1 for hexanoyl-CoA; Pseudomonas putida [McMahon 2005]
- 0.5 s-1 for butyryl-CoA (native enzyme, O2 as electron acceptor); Megasphaera elsdenii [DuPlessis 1998]
- 0.533 s-1 for butyryl-CoA (recombinant enzyme, O2 as electron acceptor); Megasphaera elsdenii [DuPlessis 1998]
- 0.5883 s-1 for butyryl-CoA (at pH 6.0); Pseudomonas putida [McMahon 2005]
- 0.7267 s-1 for butyryl-CoA (at pH 8.0); Pseudomonas putida [McMahon 2005]
- 0.73 s-1 for butyryl-CoA (at pH 6.5); Pseudomonas putida [McMahon 2005]
- 0.967 s-1 for butyryl-CoA (at pH 7.0); Pseudomonas putida [McMahon 2005]
- 0.967 s-1 for butyryl-CoA (at pH 7.5); Pseudomonas putida [McMahon 2005]
- 1.35 s-1 for hexanoyl-CoA; Bos taurus [Shaw 1985]
- 1.743 s-1 for butyryl-CoA; Pseudomonas putida [McMahon 2005]
- 10 s-1 for hexanoyl-CoA (32°C, pH 7.0); Homo sapiens [Nguyen 2002]
- 16.5 s-1 for hexanoyl-CoA; Homo sapiens [Finocchiaro 1987]
- 19 s-1 for crotonyl-CoA (pH 7.5, 37°C); Clostridioides difficile [Aboulnaga 2013]
- 19 s-1 for crotonyl-CoA (pH 7.5, temperature not specified in the publication); Clostridioides difficile [Aboulnaga 2013]
- 2-8 s-1 for butanoyl-CoA (pH 7.5, 37°C); Clostridioides difficile [Aboulnaga 2013]
- 2-8 s-1 for butyryl-CoA (pH 7.5, temperature not specified in the publication); Clostridioides difficile [Aboulnaga 2013]
- 2.403 s-1 for valeryl-CoA; Pseudomonas putida [McMahon 2005]
- 2.5 s-1 for butyryl-CoA; Bos taurus [Shaw 1985]
- 20.7 s-1 for butyryl-CoA; Megasphaera elsdenii [Williamson 1984]
- 20.8 s-1 for butyryl-CoA; Homo sapiens [Finocchiaro 1987]
- 20.8 s-1 for butyryl-CoA (phenazine methosulfate as intermediate electron carrier); Megasphaera elsdenii [Williamson 1984]
- 24.5 s-1 for pentanoyl-CoA; Rattus norvegicus [Ikeda 1985b]
- 3 s-1 for pentanoyl-CoA (C-2 proton/deuteron exchange); Rattus norvegicus [Ikeda 1985b]
- 3-6 s-1 for NADH (pH 7.5, 37°C); Clostridioides difficile [Aboulnaga 2013]
- 3.3 s-1 for pentanoyl-CoA; Bos taurus [Shaw 1985]
- 3.33 s-1 for butyryl-CoA; Megasphaera elsdenii [Ghisla 1984]
- 33.3 s-1 for butyryl-CoA (based on an estimated MW of 150000 Da); Bos taurus [Green 1954]
- 37 s-1 for reduced ferredoxin (pH 7.5, 37°C); Clostridioides difficile [Aboulnaga 2013]
- 4.5 s-1 for butyryl-CoA (electron transfer protein as acceptor); Sus scrofa [Beinert 1963]
- 40.7 s-1 for valeryl-CoA; Homo sapiens [Finocchiaro 1987]
- 5 s-1 for butyryl-CoA (exchange of alpha and beta hydrogens); Megasphaera elsdenii [Ghisla 1984]
- 6 s-1 for 2-methylbutanoyl-CoA (32°C, pH 7.0); Homo sapiens [Nguyen 2002]
- 8.43 s-1 for butyryl-CoA (phenazine ethosulfate as intermediate electron carrier); Megasphaera elsdenii [Williamson 1984]
- 9.17 s-1 for butyryl-CoA (phenazine methyl sulfate as acceptor); Sus scrofa [Beinert 1963]
- 9.6 s-1 for butanoyl-CoA (32°C, pH 7.0); Homo sapiens [Nguyen 2002]

Enzyme: EC 1.3.8.1: short-chain acyl-CoA dehydrogenase.

References:
[Suzuki 1989] Suzuki, H.; Yamada, J.; Watanabe, T.; Suga, T. Compartmentation of dicarboxylic acid beta-oxidation in rat liver: importance of peroxisomes in the metabolism of dicarboxylic acids (1989), Biochim. Biophys. Acta, 990, 25-30.
[Finocchiaro 1987] Finocchiaro, G.; Ito, M.; Tanaka, K. Purification and properties of short chain acyl-CoA, medium chain acyl-CoA, and isovaleryl-CoA dehydrogenases from human liver (1987), J. Biol. Chem., 262, 7982-7989.
[Ikeda 1983] Ikeda, Y.; Dabrowski, C.; Tanaka, K. Separation and properties of five distinct acyl-CoA dehydrogenases from rat liver mitochondria. Identification of a new 2-methyl branched chain acyl-CoA dehydrogenase (1983), J. Biol. Chem., 258, 1066-1076.
[Ikeda 1990] Ikeda, Y.; Tanaka, K. Selective inactivation of various acyl-CoA dehydrogenases by (methylenecyclopropyl)acetyl-CoA (1990), Biochim. Biophys. Acta, 1038, 216-221.
[Van Berkel 1988] Van Berkel, W.J.H.; Van den Berg, W.A.M.; Muller, F. Large-scale preparation and reconstitution of apo-flavoproteins with special reference to butyryl-CoA dehydrogenase from Megasphaera elsdenii. Hydrophobic-interaction chromatography [published erratum appears in Eur J Biochem 1989 Apr 1;180(3):603] (1988), Eur. J. Biochem., 178, 197-207.
[Shaw 1987] Shaw, L.; Engel, P.C. CoA-persulphide: a possible in vivo inhibitor of mammalian short-chain acyl-CoA dehydrogenase (1987), Biochim. Biophys. Acta, 919, 171-174.
[Fink 1986] Fink, C.W.; Stankovich, M.T.; Soltysik, S. Oxidation-reduction potentials of butyryl-CoA dehydrogenase (1986), Biochemistry, 25, 6637-6643.
[Waters 1985] Waters, B.W.; Engel, P.C.; Williamson, G. Photoinactivation of butyryl-CoA dehydrogenase (1985), Biochem. Soc. Trans., 14, 138-139.
[Shaw 1985] Shaw, L.; Engel, P.C. The suicide inactivation of ox liver short-chain acyl-CoA dehydrogenase by propionyl-CoA. Formation of an FAD adduct (1985), Biochem. J., 230, 723-731.
[Okamura-Ikeda 1985] Okamura-Ikeda, K.; Ikeda, Y.; Tanaka, K. An essential cysteine residue located in the vicinity of the FAD-binding site in short-chain, medium-chain, and long-chain acyl-CoA dehydrogenases from rat liver mitochondria (1985), J. Biol. Chem., 260, 1338-1345.
[Ikeda 1985b] Ikeda, Y.; Hine, D.G.; Okamura-Ikeda, K.; Tanaka, K. Mechanism of action of short-chain, medium-chain, and long-chain acyl-CoA dehydrogenases. Direct evidence for carbanion formation as an intermediate step using enzyme-catalyzed C-2 proton/deuteron exchange in the absence of C-3 exchange (1985), J. Biol. Chem., 260, 1326-1337.
[Ikeda 1985c] Ikeda, Y.; Okamura-Ikeda, K.; Tanaka, K. Purification and characterization of short-chain, medium-chain, and long-chain acyl-CoA dehydrogenases from rat liver mitochondria. Isolation of the holo- and apoenzymes and conversion of the apoenzyme to the holoenzyme (1985), J. Biol. Chem., 260, 1311-1325.
[Ghisla 1984] Ghisla, S.; Thorpe, C.; Massey, V. Mechanistic studies with general acyl-CoA dehydrogenase and butyryl-CoA dehydrogenase: evidence for the transfer of the beta-hydrogen to the flavin N(5)-position as a hydride (1984), Biochemistry, 23, 3154-3161.
[Williamson 1984] Williamson, G.; Engel, P.C. Butyryl-CoA dehydrogenase from Megasphaera elsdenii. Specificity of the catalytic reaction (1984), Biochem. J., 218, 521-529.
[Dommes 1984] Dommes, V.; Kunau, W.H. Purification and properties of acyl coenzyme A dehydrogenases from bovine liver. Formation of 2-trans,4-cis-decadienoyl coenzyme A (1984), J. Biol. Chem., 259, 1789-1797.
[Shaw 1984] Shaw, L.; Engel, P.C. The purification and properties of ox liver short-chain acyl-CoA dehydrogenase (1984), Biochem. J., 218, 511-520.
[Williamson 1983] Williamson, G.; Engel, P.C. The effect on butyryl-CoA dehydrogenase of reagents specific for nucleophilic sulphur (1983), Biochem. J., 211, 559-566.
[Fendrich 1982] Fendrich, G.; Abeles, R.H. Mechanism of action of butyryl-CoA dehydrogenase: reactions with acetylenic, olefinic, and fluorinated substrate analogues (1982), Biochemistry, 21, 6685-6695.
[Williamson 1982b] Williamson, G.; Engel, P.C.; Mizzer, J.P.; Thorpe, C.; Massey, V. Evidence that the greening ligand in native butyryl-CoA dehydrogenase is a CoA persulfide (1982), J. Biol. Chem., 257, 4314-4320.
[Furuta 1981] Furuta, S.; Miyazawa, S.; Hashimoto, T. Purification and properties of rat liver acyl-CoA dehydrogenases and electron transfer flavoprotein (1981), J. Biochem., 90, 1739-1750.
[Davidson 1982] Davidson, B.; Schulz, H. Separation, properties, and regulation of acyl coenzyme A dehydrogenases from bovine heart and liver (1982), Arch. Biochem. Biophys., 213, 155-162.
[Engel 1981] Engel, P.C. Butyryl-CoA dehydrogenase from Megasphaera elsdenii (1981), Methods Enzymol., 71, 359-366.
[Kean 1976] Kean, E.A. Selective inhibition of acyl-CoA dehydrogenases by a metabolite of hypoglycin (1976), Biochim. Biophys. Acta, 422, 8-14.
[Engel 1971a] Engel, P.C.; Massey, V. The purification and properties of butyryl-coenzyme A dehydrogenase from Peptostreptococcus elsdenii (1971), Biochem. J., 125, 879-887.
[Beinert 1963] Beinert, H. Acyl Coenzyme A dehydrogenase (1963), The Enzymes, 2nd Ed (Boyer, P. D. , Lardy, H. , Myrbäck, K. , eds. ), 7, 447-466.
[Gomes 1981] Gomes, B.; Fendrich, G.; Abeles, R.H. Mechanism of action of glutaryl-CoA and butyryl-CoA dehydrogenases. Purification of glutaryl-CoA dehydrogenase (1981), Biochemistry, 20, 1481-1490.
[Green 1954] Green, D.E.; Mahler, H.R. Studies on the fatty acid oxidization system of animal tissues. III. Butyryl coenzyme A dehydrogenase (1954), J. Biol. Chem., 206, 1-12.
[Mahler 1954] Mahler, H.R. Studies on the fatty acid oxidization system of animal tissues. IV. The prosthetic group of butyryl coenzyme A dehydrogenase (1954), J. Biol. Chem., 206, 13-26.
[Battaile 1996] Battaile, K.P.; Mohsen, A.W.A.; Vockley, J. Functional role of the active site glutamate-368 in rat short chain Acyl-CoA dehydrogenase (1996), Biochemistry, 35, 15356-15363.
[Diez-Gonzalez 1997] Diez-Gonzalez, F.; Russell, J.B.; Hunter, J.B. NAD-independent lactate and butyryl-CoA dehydrogenases of Clostridium acetobutylicum P262 (1997), Curr. Microbiol., 34, 162-166.
[Dakoji 1997] Dakoji, S.; Shin, I.; Battaile, K.P.; Vockley, J.; Liu, H.W. Redesigning the active-site of an acyl-CoA dehydrogenase: new evidence supporting a one-base mechanism (1997), Bioorg. Med. Chem., 5, 2157-2164.
[DuPlessis 1998] DuPlessis, E.R.; Pellett, J.; Stankovich, M.T.; Thorpe, C. Oxidase activity of the acyl-CoA dehydrogenases (1998), Biochemistry, 37, 10469-10477.
[Nguyen 2002] Nguyen, T.V.; Riggs, C.; Babovic-Vuksanovic, D.; Kim, Y.S.; Carpenter, J.F.; Burghardt, T.P.; Gregersen, N.; Vockley, J. Purification and characterization of two polymorphic variants of short chain acyl-CoA dehydrogenase reveal reduction of catalytic activity and stability of the Gly185Ser enzyme (2002), Biochemistry, 41, 11126-11133.
[Sato 2003] Sato, K.; Nishina, Y.; Shiga, K. Purification of electron-transferring flavoprotein from Megasphaera elsdenii and binding of additional FAD with an unusual absorption spectrum (2003), J. Biochem., 134, 719-729.
[Battaile 2002] Battaile, K.P.; Molin-Case, J.; Paschke, R.; Wang, M.; Bennett, D.; Vockley, J.; Kim, J.J. Crystal structure of rat short chain acyl-CoA dehydrogenase complexed with acetoacetyl-CoA: comparison with other acyl-CoA dehydrogenases (2002), J. Biol. Chem., 277, 12200-12207.
[Asanuma 2005] Asanuma, N.; Ishiwata, M.; Yoshii, T.; Kikuchi, M.; Nishina, Y.; Hino, T. Characterization and transcription of the genes involved in butyrate production in Butyrivibrio fibrisolvens type I and II strains (2005), Curr. Microbiol., 51, 91-94.
[Saenger 2005a] Saenger, A.K.; Nguyen, T.V.; Vockley, J.; Stankovich, M.T. Biochemical and electrochemical characterization of two variant human short-chain acyl-CoA dehydrogenases (2005), Biochemistry, 44, 16035-16042.
[Saenger 2005b] Saenger, A.K.; Nguyen, T.V.; Vockley, J.; Stankovich, M.T. Thermodynamic regulation of human short-chain acyl-CoA dehydrogenase by substrate and product binding (2005), Biochemistry, 44, 16043-16053.
[McMahon 2005] McMahon, B.; Gallagher, M.E.; Mayhew, S.G. The protein coded by the PP2216 gene of Pseudomonas putida KT2440 is an acyl-CoA dehydrogenase that oxidises only short-chain aliphatic substrates (2005), FEMS Microbiol. Lett., 250, 121-127.
[Goetzman 2006] Goetzman, E.S.; He, M.; Nguyen, T.V.; Vockley, J Functional analysis of acyl-CoA dehydrogenase catalytic residue mutants using surface plasmon resonance and circular dichroism (2006), Mol. Genet. Metab., 87, 233-242.
[Maggio-Hall 2008] Maggio-Hall, L.A.; Lyne, P.; Wolff, J.A.; Keller, N.P. A single acyl-CoA dehydrogenase is required for catabolism of isoleucine, valine and short-chain fatty acids in Aspergillus nidulans (2008), Fungal Genet. Biol., 45, 180-189.
[Li 2008] Li, F.; Hinderberger, J.; Seedorf, H.; Zhang, J.; Buckel, W.; Thauer, R.K. Coupled ferredoxin and crotonyl coenzyme A (CoA) reduction with NADH catalyzed by the butyryl-CoA dehydrogenase/Etf complex from Clostridium kluyveri (2008), J. Bacteriol., 190, 843-850.
[Sedlmeier 1985] Sedlmeier, H.; Simon, H. Purification and some properties of an acryloyl-CoA reductase of Clostridium kluyveri (1985), Biol. Chem. Hoppe-Seyler, 366, 953-961.
[Jethva 2008] Jethva, R.; Bennett, M.J.; Vockley, J. Short-chain acyl-coenzyme A dehydrogenase deficiency (2008), Mol. Genet. Metab., 95, 195-200.
[Shirao 2010] Shirao, K.; Okada, S.; Tajima, G.; Tsumura, M.; Hara, K.; Yasunaga, S.; Ohtsubo, M.; Hata, I.; Sakura, N.; Shigematsu, Y.; Takihara, Y.; Kobayashi, M. Molecular pathogenesis of a novel mutation, G108D, in short-chain acyl-CoA dehydrogenase identified in subjects with short-chain acyl-CoA dehydrogenase deficiency (2010), Hum. Genet., 127, 619-628.
[Aboulnaga 2013] Aboulnaga, e.l.-.H.; Pinkenburg, O.; Schiffels, J.; El-Refai, A.; Buckel, W.; Selmer, T. Effect of an Oxygen-Tolerant Bifurcating Butyryl Coenzyme A Dehydrogenase/Electron-Transferring Flavoprotein Complex from Clostridium difficile on Butyrate Production in Escherichia coli (2013), J. Bacteriol., 195, 3704-3713.
[Schmidt 2011] Schmidt, S.P.; Corydon, T.J.; Pedersen, C.B.; Vang, S.; Palmfeldt, J.; Stenbroen, V.; Wanders, R.J.; Ruiter, J.P.; Gregersen, N. Toxic response caused by a misfolding variant of the mitochondrial protein short-chain acyl-CoA dehydrogenase (2011), J. Inherit. Metab. Dis., 34, 465-475.
[Chowdhury 2014] Chowdhury, N.P.; Mowafy, A.M.; Demmer, J.K.; Upadhyay, V.; Koelzer, S.; Jayamani, E.; Kahnt, J.; Hornung, M.; Demmer, U.; Ermler, U.; Buckel, W. Studies on the mechanism of electron bifurcation catalyzed by electron transferring flavoprotein (Etf) and butyryl-CoA dehydrogenase (Bcd) of Acidaminococcus fermentans (2014), J. Biol. Chem., 289, 5145-5157 .